Thiamine diphosphate biosynthesis in Acholeplasma laidlawii (strain PG-8A)

Class: Cofactor biosynthesis

Member: Probable tRNA sulfurtransferase, gene thiI (ACL_1198), UniProt A9NHG7, EC 2.8.1.4
  [ThiI sulfur-carrier protein]-S-sulfanyl-L-cysteine + a uridine in tRNA + 2 reduced [2Fe-2S]-[ferredoxin] + ATP + H(+) = [ThiI sulfur-carrier protein]-L-cysteine + a 4-thiouridine in tRNA + 2 oxidized [2Fe-2S]-[ferredoxin] + AMP + diphosphate [RHEA:24176]
  [ThiS sulfur-carrier protein]-C-terminal Gly-Gly-AMP + S-sulfanyl-L-cysteinyl-[cysteine desulfurase] + AH2 = [ThiS sulfur-carrier protein]-C-terminal-Gly-aminoethanethioate + L-cysteinyl-[cysteine desulfurase] + A + AMP + 2 H(+) [RHEA:43340]
  Location: Cytoplasm
  Evidence for the pathway: by sequence model
